A compound

Properties
- Formula: C21H20NO4
- Exact mass: 350.1392
- Mol weight: 350.39

Classification
- Phytochemical compounds > Alkaloids > Alkaloids derived from tyrosine > Isoquinoline alkaloids

This compound is Fagaronine.
KEGG compound C09438

Cross-references
- CAS: 52259-65-1
- PubChem: 11629
- ChEBI: 28954
- KNApSAcK: C00001857
- NIKKAJI: J34.247E
